Relations of Homo sapiens GPA33 in Comparative Toxicogenomics Database, through Pathway Commons

GPA33 is affected by S-(1,2-dichlorovinyl)-L-cysteine [PMID 35811015]; all-trans-retinoic acid [PMID 33167477]; benzo[e]pyrene [PMID 30157460]; cadmium dichloride [PMID 25596134]; chloroacetaldehyde [PMID 25596134]; cidofovir anhydrous [PMID 25596134]; lipopolysaccharide [PMID 35811015]; methapyrilene [PMID 30157460].